Organism: Leptospira biflexa serovar Patoc (strain Patoc 1 / ATCC 23582 / Paris)

Sub-pathway: adenosylcobalamin from cob(II)yrinate a,c-diamide
Step 7 of 7: Adenosylcobinamide-GDP ribazoletransferase, gene cobS (LEPBI_I2939), UniProt B0SNZ5, EC 2.7.8.26
  alpha-ribazole + adenosylcob(III)inamide-GDP = adenosylcob(III)alamin + GMP + H(+) [RHEA:16049]
  alpha-ribazole 5'-phosphate + adenosylcob(III)inamide-GDP = adenosylcob(III)alamin 5'-phosphate + GMP + H(+) [RHEA:23560]
  Cofactors: Mg(2+)
  Location: Cell inner membrane; Multi-pass membrane protein
  Function: Joins adenosylcobinamide-GDP and alpha-ribazole to generate adenosylcobalamin (Ado-cobalamin). Also synthesizes adenosylcobalamin 5'-phosphate from adenosylcobinamide-GDP and alpha-ribazole 5'-phosphate.
  Evidence for the pathway: by sequence model

Pathway: adenosylcobalamin biosynthesis (cofactor biosynthesis) in Leptospira biflexa serovar Patoc (strain Patoc 1 / ATCC 23582 / Paris).
